fusicocca-1,10(14)-diene-8beta,16-diol (cpd32385) in ModelSEED biochemistry

formula C20H32O2, charge 0, mass 304.472; SMILES CC(C)C1=C2CC(O)[C@H](C)[C@@H]3CCC(CO)/C3=C/[C@@]2(C)CC1; InChIKey YBMMUDUUHHUHPW-HTZGKGDFSA-N

MetaCyc CPD-16838

Formed in:
- H+ + NADH-P-OR-NOP + 8beta-hydroxyfusicocca-1,10(14)-diene-16-al <=> NAD-P-OR-NOP + fusicocca-1,10(14)-diene-8beta,16-diol (rxn43308)
Consumed in:
- fusicocca-1,10(14)-diene-8beta,16-diol => fusicoccin P (rxn46218)